CTP biosynthesis via de novo pathway in Staphylococcus aureus (strain JH1)

Class: Pyrimidine metabolism

Sub-pathway: CTP from UDP
Step 2 of 2: CTP synthase, gene pyrG (SaurJH1_2201), UniProt A6U3L2, EC 6.3.4.2
  UTP + L-glutamine + ATP + H2O = CTP + L-glutamate + ADP + phosphate + 2 H(+) [RHEA:26426]
  L-glutamine + H2O = L-glutamate + NH4(+) [RHEA:15889]
  UTP + NH4(+) + ATP = CTP + ADP + phosphate + 2 H(+) [RHEA:16597]
  Regulation: Allosterically activated by GTP, when glutamine is the substrate; GTP has no effect on the reaction when ammonia is the substrate. The allosteric effector GTP functions by stabilizing the protein conformation that binds the tetrahedral intermediate(s) formed during glutamine hydrolysis. Inhibited by the product CTP, via allosteric rather than competitive inhibition.
  Evidence for the pathway: by sequence model
